Organism: Penicillium rubens (strain ATCC 28089 / DSM 1075 / NRRL 1951 / Wisconsin 54-1255) (Penicillium chrysogenum)

Sub-pathway: formate from formaldehyde (glutathione route)
Step 1 of 3: Putative glutathione-dependent formaldehyde-activating enzyme, gene Pc20g15670, UniProt B6HE56, EC 4.4.1.22
  S-(hydroxymethyl)glutathione = glutathione + formaldehyde [RHEA:22488]
  Cofactors: Zn(2+)
  Function: Catalyzes the condensation of formaldehyde and glutathione to S-hydroxymethylglutathione.
  Evidence for the pathway: by sequence model

Pathway: formaldehyde degradation (one-carbon metabolism) in Penicillium rubens (strain ATCC 28089 / DSM 1075 / NRRL 1951 / Wisconsin 54-1255) (Penicillium chrysogenum).
